Regulated operon: pel
Organism: Bacillus subtilis 168
Source: DBTBS 4.1

Genes
Genes Synonyms Direction Genome position Function COG ID
pel
+ 827993..829255 COG3866G

Operon evidence: Northern blotting (1.3 kb transcript)
Reference: Nasser W, et al. (1993), Yoshida K, et al. (2003)
Comments: Northern blotting results in BSORF also show a pel-yflS trancript.

Promoters

Binding factor Regulation Location Absolute position Binding seq.(cis-element) Experimental evidence
ComA Positive ND 827869..827884 TTGCAGAATGCCGCAA Comella N & Grossman AD (2005): DB AR OV RG
TnrA Negative ND 827950..827966 TGGAATAAAATCTCACA Yoshida K, et al. (2003): AR HM GS

Terminator

Terminator sequence Absolute position Position from stop codon Free energy [kcal/mol] Downstream of
AAAAACACAAAGGGTGCTAACCTTTGTGTTTTTTAATTAATTA
     >>>>>>>>       <<<<<<<<
829268..829290
13..35
-12.4
pel
